Pathway: lipopolysaccharide biosynthesis
Organism: Xylella fastidiosa (strain M23)

Class: Bacterial outer membrane biogenesis

Member: 2-dehydro-3-deoxyphosphooctonate aldolase, gene kdsA (XfasM23_0567), UniProt B2I936, EC 2.5.1.55
  D-arabinose 5-phosphate + phosphoenolpyruvate + H2O = 3-deoxy-alpha-D-manno-2-octulosonate-8-phosphate + phosphate [RHEA:14053]
  Location: Cytoplasm
  Evidence for the pathway: by sequence model
Member: 3-deoxy-manno-octulosonate cytidylyltransferase, gene kdsB (XfasM23_1421), UniProt B2I6C4, EC 2.7.7.38
  3-deoxy-alpha-D-manno-oct-2-ulosonate + CTP = CMP-3-deoxy-beta-D-manno-octulosonate + diphosphate [RHEA:23448]
  Location: Cytoplasm
  Function: Activates KDO (a required 8-carbon sugar) for incorporation into bacterial lipopolysaccharide in Gram-negative bacteria.
  Evidence for the pathway: by sequence model
